Organism: Haemophilus influenzae (strain PittEE)

Sub-pathway: succinate from succinyl-CoA (ligase route)
Step 1 of 1: Succinate--CoA ligase [ADP-forming] subunit beta, gene sucC (CGSHiEE_06060), UniProt A5UCR4, EC 6.2.1.5
  succinyl-CoA + ADP + phosphate => succinate + ATP + CoA [RHEA:17661]
  succinyl-CoA + GDP + phosphate => GTP + succinate + CoA [RHEA:22120]
  Cofactors: Mg(2+)
  Evidence for the pathway: by sequence model

Pathway: tricarboxylic acid cycle (carbohydrate metabolism) in Haemophilus influenzae (strain PittEE).
